ribonuclease H
EC 3.1.26.4
Class: Hydrolases > Acting on ester bonds > Endoribonucleases producing 5'-phosphomonoesters
Also called: endoribonuclease H (calf thymus); RNase H; RNA*DNA hybrid ribonucleotidohydrolase; hybrid ribonuclease; hybridase; hybridase (ribonuclease H); ribonuclease H; hybrid nuclease; calf thymus ribonuclease H

Reaction:
* Endonucleolytic cleavage to 5'-phosphomonoester

Comment:
* Acts on RNA-DNA hybrids.

Orthologs:
* ribonuclease H / adenosylcobalamin/alpha-ribazole phosphatase (rhnA-cobC, K22316)
* HTLV-1 reverse transcriptase / ribonuclease H (RT, K25055)
* ribonuclease HI / DNA polymerase III subunit epsilon (rnhA-dnaQ, K14159)
* ribonuclease H2 subunit A (RNASEH2A, K10743): human RNASEH2A; budding yeast RNH201; Arabidopsis AT2G25100
* Hepadnaviridae DNA polymerase / reverse transcriptase / ribonuclease H (P, K21037)
* Straboviridae ribonuclease H (rnh, K18950)
* ribonuclease HIII (rnhC, K03471)
* ribonuclease HI (rnhA, RNASEH1, K03469): human RNASEH1; budding yeast RNH1; E. coli rnhA
* ribonuclease HII (rnhB, K03470): E. coli rnhB

History:
* EC 3.1.26.4 created 1978, modified 2010

References:
* Haberkern RC and Cantoni GL. Studies on a calf thymus ribonuclease specific for ribonucleic acid-deoxyribonucleic acid hybrids. Biochemistry 12:2389-95 (1973) PMID:4709937
* Stavrianopoulos JG and Chargaff E. Purification and properties of ribonuclease H of calf thymus. Proc Natl Acad Sci U S A 70:1959-63 (1973) PMID:4516197
